Target: AQP10
Class: ion channel
Family: Aquaporins
Genes: human AQP10

Ligands:
Hg2+ (inhibitor, non-selective; human)